Organism: Burkholderia vietnamiensis (strain G4 / LMG 22486) (Burkholderia cepacia (strain R1808))

Sub-pathway: L-arginine from L-ornithine and carbamoyl phosphate
Step 2 of 3: Argininosuccinate synthase, gene argG (Bcep1808_4112), UniProt A4JLD9, EC 6.3.4.5
  L-citrulline + L-aspartate + ATP = 2-(N(omega)-L-arginino)succinate + AMP + diphosphate + H(+) [RHEA:10932]
  Location: Cytoplasm
  Evidence for the pathway: by sequence model
Step 3 of 3: Argininosuccinate lyase, gene argH (Bcep1808_2513), UniProt A4JGV8, EC 4.3.2.1
  2-(N(omega)-L-arginino)succinate = fumarate + L-arginine [RHEA:24020]
  Location: Cytoplasm
  Evidence for the pathway: by sequence model

Sub-pathway: N(2)-acetyl-L-ornithine from L-glutamate
Step 2 of 4: Acetylglutamate kinase, gene argB (Bcep1808_3179), UniProt A4JIR7, EC 2.7.2.8
  N-acetyl-L-glutamate + ATP = N-acetyl-L-glutamyl 5-phosphate + ADP [RHEA:14629]
  Location: Cytoplasm
  Evidence for the pathway: by sequence model

Pathway: L-arginine biosynthesis (amino-acid biosynthesis) in Burkholderia vietnamiensis (strain G4 / LMG 22486) (Burkholderia cepacia (strain R1808)).
